Reaction: cobalt-precorrin-4 methyltransferase
KEGG reaction R05810

[Equation]
Cobalt-precorrin 4 + S-Adenosyl-L-methionine <=> Cobalt-precorrin 5A + S-Adenosyl-L-homocysteine

[Compounds]
S-Adenosyl-L-methionine (C00019, C15H22N6O5S)
S-Adenosyl-L-homocysteine (C00021, C14H20N6O5S)
Cobalt-precorrin 4 (C11540, C44H50CoN4O16)
Cobalt-precorrin 5A (C16242, C45H52CoN4O16)

[Substrate-product pairs]
S-Adenosyl-L-methionine / S-Adenosyl-L-homocysteine (RC00003)
Cobalt-precorrin 4 / Cobalt-precorrin 5A (RC02049)

[Pathways]
Porphyrin metabolism (map00860)
Metabolic pathways (map01100)
Biosynthesis of cofactors (map01240)

[Modules]
Cobalamin biosynthesis, anaerobic, uroporphyrinogen III => sirohydrochlorin => cobyrinate a,c-diamide (M00924)

[Enzymes]
cobalt-precorrin-4 methyltransferase (EC 2.1.1.271)

[Orthologs]
precorrin-4/cobalt-precorrin-4 C11-methyltransferase (cobM, cbiF, K05936)

[Cross-references]
RHEA: 26280
